prostaglandin A1
Mus musculus, Comparative Toxicogenomics Database, MeSH C100573

Prostaglandin A1 analog results in increased metabolism of protein:
- Aars1, Actn1, Actn3, Actn4, Eef1a1, Eef2, Eno1, Gapdh, Gpi1, Hmgcs1, Hsp90aa1, Hsp90ab1, Hsp90b1, Hspa4, Hspa8, Hsph1, Idh2, Ipo7, Ldha, Npepps, Pgk1, Pgm1, Phgdh, Psat1, Rack1, Tubb5, Uba1, Vcp (PMID 19800325)

Prostaglandin A1 analog results in increased expression of protein:
- Hmox1 (PMID 19800325)

Prostaglandin A1 results in increased expression of protein:
- Hmox1 (PMID 19800325)

Interactions in context:
- prostaglandin A1 inhibits the reaction [Lipopolysaccharides results in increased expression of NOS2 mRNA] (PMID 12031542)
- prostaglandin A1 inhibits the reaction [Lipopolysaccharides results in increased expression of PTGS2 mRNA] (PMID 12031542)
